Relations of Homo sapiens CCND3 in Comparative Toxicogenomics Database, through Pathway Commons
This database curates links between chemicals and genes. Its gene-to-gene pairs are inferred by rule, often only because both genes are linked to the same chemical, so the cited papers may not show a direct effect.

CCND3 changes the state of MEF2D; RB1 [PMID 1826560, 1828392, 1828393, 1828394, 8246996, 8413249 and 22 more]; RBL2 [PMID 9144196, 11157749]; SENP3; ZEB1.
CCND3 has its expression controlled by GADD45A [PMID 26095818]; IGF1R [PMID 23094148]; IL10 [PMID 17209053]; IL2 [PMID 9390691, 10072077]; NOG [PMID 27188386]; PDGFB; PIK3CA [PMID 9390691, 10072077, 20453058]; PTPN11 [PMID 9390691, 10072077, 32417439]; RB1 [PMID 24987858]; TP53 [PMID 32905825].
CCND3 has its state changed by AQP7 [PMID 11972053, 32406909]; AQP9 [PMID 11972053, 19341753, 32406909]; AS3MT [PMID 28537708, 32406909]; CTSL [PMID 23968587, 32406909]; GSTO1 [PMID 16930657, 32406909]; PNP [PMID 12928150, 19248796, 32406909]; SLCO1B1 [PMID 16479312, 32406909].
CCND3 is affected by (aminomethyl)phosphonic acid [PMID 23983455, 26006246]; 14-Deoxy-11,12-didehydroandrographolide [PMID 22101062]; 15-deoxy-delta(12,14)-prostaglandin J2 [PMID 15729575]; 17beta-estradiol [PMID 9094091, 11861973, 15897899, 17622325, 21826169, 22574217 and 3 more]; 2-hydroxyoleic acid [PMID 16027227]; 2-methoxy-17beta-estradiol [PMID 23967052]; 3,3'-diindolylmethane [PMID 22514694]; 5-fluorouracil [PMID 16709241]; 9-cis-retinoic acid [PMID 16273314]; Arsenic [PMID 25868784]; Arsenic Trioxide [PMID 20458559, 29633893]; Atropine [PMID 17390078]; Butylparaben [PMID 24481588]; CGP 52608 [PMID 28238834]; Copper [PMID 20931265, 30911355]; Dasatinib [PMID 16740687]; Delta(9)-tetrahydrocannabinol [PMID 29691375, 32103029]; L-ascorbic acid [PMID 29992683]; LY294002 [PMID 14757120, 15601625, 15778701]; N(alpha)-methyl-L-tryptophan [PMID 31054353]; N-acetyl-L-cysteine [PMID 34627931]; Resveratrol [PMID 18089832, 22104698]; Ro 41-5253 [PMID 17209053]; Rosiglitazone [PMID 15729575]; SB 203580 [PMID 23112108].
CCND3 is affected by SB-202190 [PMID 17209053]; Tryptanthrine [PMID 23500671]; U0126 [PMID 14757120, 17209053]; Y-27632 [PMID 32417439]; acetylleucyl-leucyl-norleucinal [PMID 16024653]; acetylsalicylic acid [PMID 14976132, 19908241]; acteoside [PMID 17634406]; aflatoxin B1 [PMID 22100608, 27153756, 30157460]; all-trans-retinoic acid [PMID 12421932, 16024653, 16604517, 16920920, 17209053, 20507312]; aristolochic acid A [PMID 33212167]; arotinoid acid [PMID 12421932, 16273314]; arsenite(3-) [PMID 32406909]; atrazine [PMID 22378314]; benzo[a]pyrene [PMID 21632981, 27901495, 30157460, 33411230]; benzoates [PMID 29472718]; biphenyl-4-amine [PMID 32905825]; bis(2-ethylhexyl) phthalate [PMID 31163220]; bisphenol A [PMID 21826169, 23222814, 31601247]; bisphenol F [PMID 31601247]; butan-1-ol [PMID 15919668]; cadmium dichloride [PMID 24236210, 32512071]; calycosin [PMID 24455688]; cannabidiol [PMID 34871667, 36519830]; carbamazepine [PMID 24752500]; chelator [PMID 30911355].
CCND3 is affected by chlorpromazine [PMID 15924885]; cisplatin [PMID 21151649, 27392435, 27514524, 27594783]; cobalt dichloride [PMID 19376846]; curcumin [PMID 23222814]; cyclosporin A [PMID 25562108]; cytarabine [PMID 21198554]; daunorubicin [PMID 12656675]; deguelin [PMID 33512557]; desferrioxamine B [PMID 11468187]; diclofenac [PMID 24752500]; diuron [PMID 35967413]; dorsomorphin [PMID 27188386]; dronedarone [PMID 29616291]; ethyl methanesulfonate [PMID 23649840]; everolimus [PMID 16856892]; folic acid [PMID 11723236, 25629700]; formaldehyde [PMID 23649840]; fulvestrant [PMID 31601247]; furazolidone [PMID 23112108, 26095818]; gefitinib [PMID 16740687]; hexanone [PMID 14757120]; hydroxyurea [PMID 11468187]; imatinib methanesulfonate [PMID 15100154, 19208803, 21536647]; isosilybin A [PMID 18435416]; juglone [PMID 29992683].
CCND3 is affected by kinamycin F [PMID 20079721]; lovastatin [PMID 10502407]; lycorine [PMID 23376478]; methoxyacetic acid [PMID 26006246]; methyl methanesulfonate [PMID 23649840]; methylmercury chloride [PMID 28001369]; nelfinavir [PMID 19106637]; nickel atom [PMID 24768652, 25583101]; niclosamide [PMID 22576131, 27226553]; palbociclib [PMID 20473330, 22094256]; parathion [PMID 17390078, 17622325]; perfluorooctanoic acid [PMID 19162173, 36326898]; phenylmercury acetate [PMID 26272509, 27188386]; phorbol 13-acetate 12-myristate [PMID 12421932]; pioglitazone [PMID 15729575]; piroxicam [PMID 21858171]; quercetin [PMID 14715546, 27514524]; rotenone [PMID 33512557]; rottlerin [PMID 16959960]; silibinin [PMID 18435416, 25868784]; silicon dioxide [PMID 25895662]; sirolimus [PMID 12393642, 15070696, 15778701, 15882288]; sodium arsenite [PMID 20886546, 25879800, 28595984, 34032870]; sorafenib [PMID 16959960, 19001435]; sulforaphane [PMID 26833863].
CCND3 is affected by thiosemicarbazone [PMID 20931265]; thymoquinone [PMID 32112862, 34627931]; tocopherol [PMID 12504091]; trichostatin A [PMID 15179185]; troglitazone [PMID 15729575, 19908241]; urethane [PMID 28818685]; ursodeoxycholic acid [PMID 17461466]; ursolic acid [PMID 24802810]; usnic acid [PMID 27369375]; valproic acid [PMID 22580532, 29154799].
CCND3 is in a complex with CDK6 [PMID 8930396, 9447971, 14681455]; G3BP1; RORA.